ZNF397 (zinc finger protein 397)
Signalling relations curated in SPIKE. Organism: Homo sapiens.

Upstream: ATM regulates (effect not stated) ZNF397 by phosphorylation [Matsuoka 2007, PMID 17525332]